A human gene variant entry

Variations:
* mutations; OmimVar: 138248

Networks:
* Cytoskeleton in neurons (nt06541)
* Neuroactive ligand signaling (nt06544)

Diseases:
* Autosomal dominant intellectual developmental disorder (H00773)

Name of this variant: GRIA1 gain-of-function mutation
KEGG variant 2890v1, Homo sapiens
Type: Gain of function
Gene: GRIA1  glutamate receptor 1 isoform 1 precursor

References:
* Ismail V et al. Identification and functional evaluation of GRIA1 missense and truncation variants in individuals with ID: An emerging neurodevelopmental syndrome. Am J Hum Genet 109:1217-1241 (2022) doi:10.1016/j.ajhg.2022.05.009
* Geisheker MR et al. Hotspots of missense mutation identify neurodevelopmental disorder genes and functional domains. Nat Neurosci 20:1043-1051 (2017) doi:10.1038/nn.4589
